SENP5: innate immunity interactions
Curated in InnateDB. Organism: Homo sapiens.

ZDHHC7 interacts with SENP5 (physical association). anti tag coimmunoprecipitation, epithelial cell, embryonic kidney cell line, PMID 26186194